Stab1: innate immunity interactions
Curated in InnateDB. Organism: Mus musculus.

- Stab1 physically associates with Kif3a gene (physical association; Kif3a DNA). chromatin immunoprecipitation assay, T-helper 2 cell, PMID 17057718
- Stab1 physically associates with Rad50 gene (physical association; Rad50 DNA). chromatin immunoprecipitation assay, T-helper 2 cell, PMID 17057718